Equation: C30 botryococcene + diphosphate + NADP(+) = presqualene diphosphate + NADPH + H(+)
Participants:
- C30 botryococcene: CHEBI:70786; formula C30H50, charge 0; SMILES C=C[C@@](C)(/C=C/[C@H](C)CC/C=C(\C)CCC=C(C)C)CC/C=C(\C)CCC=C(C)C
- diphosphate [diphosphate(3−)]: CHEBI:33019; formula HO7P2, charge -3; SMILES O=P([O-])([O-])OP(=O)([O-])O
- NADP(+) [NADP(3−)]: CHEBI:58349; formula C21H25N7O17P3, charge -3; SMILES NC(=O)c1ccc[n+]([C@@H]2O[C@H](COP(=O)([O-])OP(=O)([O-])OC[C@H]3O[C@@H](n4cnc5c(N)ncnc54)[C@H](OP(=O)([O-])[O-])[C@@H]3O)[C@@H](O)[C@H]2O)c1
- presqualene diphosphate [presqualene diphosphate(3−)]: CHEBI:57310; formula C30H49O7P2, charge -3; SMILES CC(C)=CCC/C(C)=C/CC/C(C)=C/[C@H]1[C@H](COP(=O)([O-])OP(=O)([O-])[O-])[C@@]1(C)CC/C=C(\C)CCC=C(C)C
- NADPH [NADPH(4−)]: CHEBI:57783; formula C21H26N7O17P3, charge -4; SMILES NC(=O)C1=CN([C@@H]2O[C@H](COP(=O)([O-])OP(=O)([O-])OC[C@H]3O[C@@H](n4cnc5c(N)ncnc54)[C@H](OP(=O)([O-])[O-])[C@@H]3O)[C@@H](O)[C@H]2O)C=CC1
- H(+) [hydron]: CHEBI:15378; formula H, charge 1; SMILES [H+]
Reaction SMILES (left to right): C=C[C@@](C)(/C=C/[C@H](C)CC/C=C(\C)CCC=C(C)C)CC/C=C(\C)CCC=C(C)C.O=P([O-])([O-])OP(=O)([O-])O.NC(=O)C1=CC=C[N+]([C@@H]2O[C@H](COP(=O)([O-])OP(=O)([O-])OC[C@H]3O[C@@H](N4C=NC5=C4N=CN=C5N)[C@H](OP(=O)([O-])[O-])[C@@H]3O)[C@@H](O)[C@H]2O)=C1>>CC(C)=CCC/C(C)=C/CC/C(C)=C/[C@H]1[C@H](COP(=O)([O-])OP(=O)([O-])[O-])[C@@]1(C)CC/C=C(\C)CCC=C(C)C.NC(=O)C1=CN([C@@H]2O[C@H](COP(=O)([O-])OP(=O)([O-])OC[C@H]3O[C@@H](N4C=NC5=C4N=CN=C5N)[C@H](OP(=O)([O-])[O-])[C@@H]3O)[C@@H](O)[C@H]2O)C=CC1.[H+]
Status: approved, chemically balanced.

Enzymes curated in Swiss-Prot (1 proteins, 1 organisms):
- Botryococcus braunii (Green alga): SSL-3 (G0Y288; experimental; PMID:21746901)

Literature: PMID:21746901

Enzyme classification: EC 1.3.1.97, botryococcene synthase
Cross-references: MetaCyc RXN-13291; KEGG R10194
Rhea entry RHEA:34571.
